iCW773R: Fatty acid biosynthesis
Organism: Corynebacterium glutamicum ATCC 13032
1 reaction.
The model file names no subsystems; reactions are grouped by the subsystem or pathway that their identifiers have in BiGG, VMH, KEGG or MetaCyc, so a group may be only a fragment of its pathway.

reaction | equation | compartment | EC | gene rule | PMID
Biotin carboxylase | ATP + Holo-[carboxylase] + CO2 + H2O => ADP + carboxybiotin-carboxyl-carrier protein + 2 H+ + Phosphate | cytosol | 6.3.4.14, 6.4.1.1 | - | -